MNXR109508: amidinoproclavaminate amidinohydrolase

Reaction: urea + proclavaminate = amidinoproclavaminate + H2O
Mass and charge balanced.
Compounds:
- urea (MNXM117; chebi:16199), CH4N2O, charge 0, SMILES [H]N([H])C(=O)N([H])[H]
- proclavaminate (MNXM1852; chebi:57302), C8H14N2O4, charge 0, SMILES [NH3+]CC[C@@H](O)[C@@H](C(=O)[O-])N1CCC1=O
- amidinoproclavaminate (MNXM1811; chebi:58647), C9H16N4O4, charge 0, SMILES NC(=[NH2+])NCC[C@@H](O)[C@@H](C(=O)[O-])N1CCC1=O
- H2O (WATER; mnx:WATER), H2O, charge 0, SMILES [H]O[H]
EC numbers: 3.5.3.22 (proclavaminate amidinohydrolase)

The same reaction in each source database:
- KEGG R05357 (amidinoproclavaminate amidinohydrolase): Guanidinoproclavaminic acid + H2O <=> Proclavaminic acid + Urea
- MetaCyc 3.5.3.22-RXN: amidinoproclavaminate + H2O => proclavaminate + urea
- Rhea 17001: amidinoproclavaminate + H2O = proclavaminate + urea
- ModelSEED rxn03658 (amidinoproclavaminate amidinohydrolase; Amidinoproclavaminate amidinohydrolase; PAH; R05357; proclavaminate amidino hydrolase; proclavaminate amidinohydrolase): H2O + Amidinoproclavaminate = Urea + Proclavaminate
